iodofenphos
Homo sapiens, Comparative Toxicogenomics Database, MeSH C001968

Iodofenphos metabolite affects the activity of protein:
- TP53 (PMID 35435491)
